EC 5.6.2.1: DNA topoisomerase (BRENDA) (part 4 of 16)
Reaction: ATP-independent breakage of single-stranded DNA, followed by passage and rejoining
Inhibitors (-) in Homo sapiens: 22-hydroxyacuminatine [Cinelli 2008]; dimethoxyaromathecin [Cinelli 2008]; indenoisoquinoline [Cinelli 2008, Cinelli 2009, Conda-Sheridan 2013]; NSC 314622 [Cinelli 2008]; rosettacin [Cinelli 2008]; partial inhibition of the Top1-DNAadduct formation upon addition of poly(ADP ribose) polymerase 1 in the absence of NAD+ is shown, whereas in the presence of NAD+ formation of a high molecular weight product, most likely corresponding to poly(ADP) ribosylated Top1-DNA adduct, is observed [Lebedeva 2009]; molecular design, synthesis and docking study of benz[b]oxepines and 12-oxobenzo[c]phenanthridinones, inhibitory potencies against topo 1, overview. Cytotoxic activity of inhibitors against human cancer cell lines, overview [Lee 2009]; (9-([2-(1H-Indol-3-yl)ethyl]amino)-3-acridinyl)(4-methyl-1-piperazinyl)methanone [Galvez-Peralta 2009]; (9-([2-(1H-indol-3-yl)ethyl]amino)acridin-3-yl)(4-methylpiperazin-1-yl)methanone [Galvez-Peralta 2009]; (9-([2-(1H-indol-3-yl)ethyl]amino)acridin-4-yl)(4-methylpiperazin-1-yl)methanone [Galvez-Peralta 2009]; (9-[(1-benzylpiperidin-4-yl)amino]acridin-3-yl)(4-methylpiperazin-1-yl)methanone [Galvez-Peralta 2009]; actinomycin D (traps topoisomerase I-DNA covalent complexes) [Galvez-Peralta 2009]; amsacrine [Galvez-Peralta 2009]; doxorubicin (inhibits the enzyme without trapping cleavable complexes) [Galvez-Peralta 2009]; cytotoxicity and mechanism of action of a series of substituted 9-aminoacridines is evaluated using topoisomerase I and cancer cell growth inhibition assays, overview [Galvez-Peralta 2009]; morpholinodoxorubicin (traps topoisomerase I-DNA covalent complexes) [Galvez-Peralta 2009]; N,N-diethyl-9-([2-(1H-indol-3-yl)ethyl]amino)acridine-3-carboxamide [Galvez-Peralta 2009]; pyrazoloacridine (completely suppresses the ability of topoisomerase I to relax supercoiled DNA at a concentration of 0.008 mM, inhibits the enzyme without trapping cleavable complexes) [Galvez-Peralta 2009]; nick-containing oligonucleotides (inhibit DNA substrate relaxation. Synthesis of and enzyme inhibition by a series of oligonucleotides with various lengths that contain nick and topoisomerase I-binding sites, sequences, overview. The position of the nick as well as the length of the oligonucleotides are crucial factors for the inhibition of the nuclear enzyme) [Chua 2009]; nick-containing oligonucleotides s (inhibit DNA substrate relaxation. Synthesis of and enzyme inhibition by a series of oligonucleotides with various lengths that contain nick and topoisomerase I-binding sites, sequences, overview. The position of the nick as well as the length of the oligonucleotides are crucial factors for the inhibition of the nuclear enzyme) [Chua 2009]
Inhibitors (-) in Homo sapiens: 1-ethyl-3-(benzimidazol-2-yl)-6,8-difluoro-7-(3-methylpiperazin-1-yl)-4(1H)-quinolone (9% and 11% inhibition at 0.1 mM and 0.02 mM, respectively) [Cho 2009]; 3-thiiranylmethyloxy-1-hydroxy-5-azaxanthone (50% and 27% inhibition at 0.1 mM and 0.02 mM, respectively) [Cho 2009]; adriamycin [Cho 2009]; etoposide [Cho 2009, Jun 2011, Thapa 2011, Jensen 2016]; inhibitory and cytotoxic potencies of inhibitor compounds, in vivo activity in cancer cell lines, overview. No or poor inhibition by compounds 1-ethyl-3-(benzimidazol-2-yl)-6-fluoro-7-(piperazin-1-yl)-4(1H)-quinolone, 1-ethyl-3-(benzimidazol-2-yl)-6-fluoro-7-(1-piperazin-1-yl)-1,8-naphthyridine-4(1H)-one, 6,8-bis(oxiran-2-ylmethoxy)benzo[b][1,8]naphthyridin-5(10H)-one, 6-hydroxy-8-(thiiran-2-ylmethoxy)benzo[b][1,8]naphthyridin-5(10H)-one, and 8-bis(thiiran-2-ylmethoxy)benzo[b][1,8]naphthyridin-5(10H)-one [Cho 2009]; aesculioside IIa [Wang 2010a]; aesculioside IIb [Wang 2010a]; aesculioside IIc [Wang 2010a]; aesculioside IId [Wang 2010a]; aesculioside IIIa [Wang 2010a]; aesculioside IIIb [Wang 2010a]; aesculioside IIIc [Wang 2010a]; aesculioside IIId [Wang 2010a]; aesculioside IIIe [Wang 2010a]; aesculioside IIIf [Wang 2010a]; aesculioside IV-23C1 [Wang 2010a]; aesculioside IV-23D1 [Wang 2010a]; aesculioside IV-23E [Wang 2010a]; aesculioside IVa [Wang 2010a]; aesculioside IVb [Wang 2010a]; aesculioside IVc [Wang 2010a]; inhibitory potencies and cytotoxicities versus human cancer cell lines of plant-originated triterpenoids and triterpenoid glycosides isolated from Aesculus pavia, diverse inactive compounds, overview [Wang 2010a]; 12H-5,11a-diazadibenzo[b,h]fluoren-11-one (i.e. rosettacin) [Cinelli 2009]; 14-(10'-aminodecyl-1'-aminomethyl)-12H-5,11a-diazadibenzo[b,h]fluoren-11-one trihydrochloride [Cinelli 2009]; 14-(11'-aminoundecyl-1'-aminomethyl)-12H-5,11a-diazadibenzo[b,h]fluoren-11-one trihydrochloride [Cinelli 2009]; 14-(12'-aminododecyl-1'-aminomethyl)-12H-5,11a-diazadibenzo[b,h]fluoren-11-one trihydrochloride [Cinelli 2009]; 14-(2'-aminoethyl-1'-aminomethyl)-12H-5,11a-diazadibenzo[b,h]fluoren-11-one trihydrochloride [Cinelli 2009]; 14-(3'-aminopropyl-1'-aminomethyl)-12H-5,11a-diazadibenzo[b,h]fluoren-11-one trihydrochloride [Cinelli 2009]; 14-(4'-aminobutyl-1'-aminomethyl)-12H-5,11a-diazadibenzo[b,h]fluoren-11-one trihydrochloride [Cinelli 2009]; 14-(5'-aminopentyl-1'-aminomethyl)-12H-5,11a-diazadibenzo[b,h]fluoren-11-one trihydrochloride [Cinelli 2009]; 14-(6'-aminohexyl-1'-aminomethyl)-12H-5,11a-diazadibenzo[b,h]fluoren-11-one trihydrochloride [Cinelli 2009]
Inhibitors (-) in Homo sapiens: 14-(7'-aminoheptyl-1'-aminomethyl)-12H-5,11a-diazadibenzo[b,h]fluoren-11-one trihydrochloride [Cinelli 2009]; 14-(8'-aminooctyl-1'-aminomethyl)-12H-5,11a-diazadibenzo[b,h]fluoren-11-one trihydrochloride [Cinelli 2009]; 14-(9'-aminononyl-1'-aminomethyl)-12H-5,11a-diazadibenzo[b,h]fluoren-11-one trihydrochloride [Cinelli 2009]; 2,3-dimethoxy-6-methyl-5H-[1,3]dioxolo[5,6]indeno[1,2-c]isoquinoline-5,12(6H)-dione (i.e. NSC314622) [Cinelli 2009]; 6-{3-[(2-hydroxyethyl)amino]propyl}-2,3-dimethoxy-5H-[1,3]dioxolo[5,6]indeno[1,2-c]isoquinoline-5,12(6H)-dione (i.e. MJ-III-65) [Cinelli 2009]; synthesis and inhibitory potency of a series of water-soluble aromathecins substituted at position 14 with diaminoalkanes of various lengths, that all show antiproliferative potency. Aromathecins with longer diaminoalkane substituents over 6Cs possess lower anti-top1 activity than their smaller counterparts with 2-4 Cs [Cinelli 2009]; 2-(4-chlorophenyl)-4-(furan-3-yl)-6-(3-methylthiophen-2-yl) pyridine (86% inhibition at 0.1 mM) [Thapa 2010]; 2-(4-chlorophenyl)-6-(5-chlorothiophen-2-yl)-4-(furan-2-yl) pyridine (53% inhibition at 0.1 mM) [Thapa 2010]; 2-(5-chlorothiophen-2-yl)-4-(furan-3-yl)-6-(5-methylfuran-2-yl) pyridine (13.2% inhibition at 0.1 mM) [Thapa 2010]; 2-(5-chlorothiophen-2-yl)-4-(furan-3-yl)-6-o-tolylpyridine (4.6% inhibition at 0.1 mM) [Thapa 2010]; 2-(5-chlorothiophen-2-yl)-6-(furan-2-yl)-4-(furan-3-yl)pyridine (9.6% inhibition at 0.1 mM) [Thapa 2010]; 2-(furan-2-yl)-4-(furan-3-yl)-6-(3-methylthiophen-2-yl)pyridine (5.4% inhibition at 0.1 mM) [Thapa 2010]; 4-(5-chlorofuran-2-yl)-2-(3-chlorophenyl)-6-(3-methylthiophen-2-yl) pyridine (5.9% inhibition at 0.1 mM) [Thapa 2010]; 4-(5-chlorofuran-2-yl)-2-(3-chlorophenyl)-6-(5-chlorothiophen-2-yl) pyridine (13% inhibition at 0.1 mM) [Thapa 2010]; 4-(5-chlorofuran-2-yl)-2-(4-chlorophenyl)-6-(3-methylthiophen-2-yl) pyridine (5.1% inhibition at 0.1 mM) [Thapa 2010]; 4-(5-chlorofuran-2-yl)-2-(5-chlorothiophen-2-yl)-6-(furan-2-yl) pyridine (23% inhibition at 0.1 mM) [Thapa 2010]; 4-(5-chlorofuran-2-yl)-2-(5-chlorothiophen-2-yl)-6-p-tolylpyridine (14% inhibition at 0.1 mM) [Thapa 2010]; 4-(5-chlorofuran-2-yl)-2-(furan-2-yl)-6-(3-methylthiophen-2-yl) pyridine (7.8% inhibition at 0.1 mM) [Thapa 2010]; 4-(5-chlorofuran-2-yl)-6-(3-methylthiophen-2-yl)-2,3'-bipyridine (21% inhibition at 0.1 mM) [Thapa 2010]; camptothecin (79% inhibition at 0.1 mM) [Thapa 2010]; design and synthesis of 60 2-thienyl-4-furyl-6-aryl pyridine derivatives, inhibitory potency and cytotoxicity analysis using human topoisomerase I and human cancer cell lines MCF-7, HeLa, DU145, and K562. The 2-(5-chlorothiophen-2-yl)-4-(furan-3-yl) moiety has an important role in displaying biological activities. No or poor inhibition by 2-(2-chlorophenyl)-4-(furan-2-yl)-6-(3-methylthiophen-2-yl) pyridine, 2-(4-chlorophenyl)-4-(furan-2-yl)-6-(3-methylthiophen-2-yl) pyridine, 2-(5-chlorothiophen-2-yl)-4-(furan-3-yl)-6-m-tolylpyridine, 2-(5-chlorothiophen-2-yl)-4-(furan-3-yl)-6-p-tolylpyridine, 2-(2-chlorophenyl)-6-(5-chlorothiophen-2-yl)-4-(furan-3-yl) pyridine, 2-(3-chlorophenyl)-6-(5-chlorothiophen-2-yl)-4-(furan-3-yl) pyridine, 2-(4-chlorophenyl)-6-(5-chlorothiophen-2-yl)-4-(furan-3-yl) pyridine, 6-(5-chlorothiophen-2-yl)-4-(furan-3-yl)-2, 2'-bipyridine, 6-(5-chlorothiophen-2-yl)-4-(furan-3-yl)-2,30-bipyridine, and 4-(5-chlorofuran-2-yl)-2-(4-chlorophenyl)-6-(5-chlorothiophen-2-yl) pyridine [Thapa 2010]
Inhibitors (-) in Homo sapiens: (1,1',1'',1'''-[(1,4-dihydroporphyrin-5,10,15,20-tetrayl-k4N21,N22,N23,N24)tetrakis(benzene-4,1-diylmethanediyl)]tetrakis[1-methylpiperidiniumato(2-)])nickel(4+) tetraiodide [Shuai 2009]; (1,1',1'',1'''-[(1,4-dihydroporphyrin-5,10,15,20-tetrayl-k4N21,N22,N23,N24)tetrakis(benzene-4,1-diylmethanediyl)]tetrakis[1-methylpiperidiniumato(2-)])zinc(4+) tetraiodide [Shuai 2009]; (2,2',2'',2''',2'''',2''''',2'''''',2'''''''-[(5,28-dihydro-29H,31H-tetrabenzoporphine-2,3,9,10,16,17,23,24-octayl-k4N29,N30,N31,N32)octasulfanediyl]octakis(N,N-diethyl-N-methylethanaminiumato)(2-))zinc(8+) octaiodide [Shuai 2009]; 1,1',1'',1'''-[1,4-dihydroporphyrin-5,10,15,20-tetrayltetrakis(benzene-4,1-diylmethanediyl)]tetrakis(1-methylpiperidinium) tetraiodide [Shuai 2009]; 1,1',1'',1'''-[1,4-dihydroporphyrin-5,10,15,20-tetrayltetrakis(benzene-4,1-diylmethanediyl)]tetrakis[3-(ethoxycarbonyl)-1-methylpiperidinium] tetraiodide [Shuai 2009]; 1,1',1'',1'''-[1,4-dihydroporphyrin-5,10,15,20-tetrayltetrakis(benzene-4,1-diylmethanediyl)]tetrakis[3-(hydroxymethyl)-1-methylpiperidinium] tetraiodide [Shuai 2009]; 4,4',4'',4'''-[1,4-dihydroporphyrin-5,10,15,20-tetrayltetrakis(benzene-4,1-diylmethanediyl)]tetrakis(4-methylmorpholin-4-ium) tetraiodide [Shuai 2009]; inhibition mechanisms of cationic porphyrins and analogues, overview [Shuai 2009]; N,N',N'',N'''-[1,4-dihydroporphyrin-5,10,15,20-tetrayltetrakis(benzene-4,1-diylmethanediyl)]tetrakis(2-hydroxy-N,N-dimethylethanaminium) tetrabromide [Shuai 2009]; N,N',N'',N'''-[1,4-dihydroporphyrin-5,10,15,20-tetrayltetrakis(benzene-4,1-diylmethanediyl)]tetrakis(N,N-dimethylanilinium) tetrabromide [Shuai 2009]; N,N',N'',N'''-[1,4-dihydroporphyrin-5,10,15,20-tetrayltetrakis(benzene-4,1-diylmethanediyl)]tetrakis(N-ethyl-N-methylethanaminium) tetrabromide [Shuai 2009]; N,N',N'',N'''-[1,4-dihydroporphyrin-5,10,15,20-tetrayltetrakis(benzene-4,1-diylmethanediyl)]tetrakis[2-hydroxy-N-(2-hydroxyethyl)-N-methylethanaminium] tetrabromide [Shuai 2009]; [2,2',2'',2''',2'''',2''''',2''''''-([24-((2-[diethyl(methyl)ammonio]ethyl)sulfanyl)-14,19-dihydro-29H,31H-tetrabenzoporphine-2,3,9,10,16,17,23-heptayl-k4N29,N30,N31,N32]heptasulfanediyl)heptakis(N,N,N-trimethylethanaminiumato)(2-)]zinc(8+) octaiodide [Shuai 2009]; (S)-6-(6-nitrobenzothiazol-2-yl)-9-fluoro-2,3-dihydro-3-methyl-10-(4-methylpiperazin-1-yl)-7-oxo-7H-pyrido[1,2,3-de][1,4]benzoxazine [You 2009]; (S)-6-(benzothiazol-2-yl)-9-fluoro-2,3-dihydro-3-methyl-10-(4-methylpiperazin-1-yl)-7-oxo-7H-pyrido[1,2,3-de][1,4]-benzoxazine [You 2009]
Inhibitors (-) in Homo sapiens: 1-ethyl-3-(5-aminobenzimidazol-2-yl)-6-fluoro-7-(4-methyl-1-piperazinyl)-4(1H)-quinolone [You 2009]; 1-ethyl-3-(6-aminobenzoimidazol-2-yl)-6-fluoro-7-(piperazin-1-yl)-1,8-naph- thyridin-4(1H)-one [You 2009]; 1-ethyl-3-(6-aminobenzoimidazol-2-yl)-6-fluoro-7-(piperazin-1-yl)-1,8-naphthyridin-4(1H)-one [You 2009]; 1-ethyl-3-(6-aminobenzoimidazol-2-yl)-6-fluoro-7-(piperazin-1-yl)-4(1H)-quinolone [You 2009]; 1-ethyl-3-(6-chlorobenzimidazol-2-yl)-6-fluoro-7-(piperazin-1-yl)-1,8-naphthyridine-4(1H)-one [You 2009]; 1-ethyl-3-(6-chlorobenzimidazol-2-yl)-6-fluoro-7-(piperazin-1-yl)-4(1H)-quinolone [You 2009]; 1-ethyl-3-(6-nitrobenzimidazol-2-yl)-6-fluoro-7-(4-methyl-1-piperazinyl)-4(1H)-quinolone [You 2009]; 1-ethyl-3-(6-nitrobenzimidazol-2-yl)-6-fluoro-7-(piperazin-1-yl)-1,8-naphthyridine-4(1H)-one [You 2009]; 1-ethyl-3-(6-nitrobenzimidazol-2-yl)-6-fluoro-7-(piperazin-1-yl)-4(1H)-quinolone [You 2009]; 1-ethyl-3-(6-nitrobenzothiazol-2-yl)-6,8-difluoro-7-(3-methylpiperazin-1-yl)-4(1H)-quinolone [You 2009]; 1-ethyl-3-(6-nitrobenzothiazol-2-yl)-6-fluoro-7-(4-methylpiperazin-1-yl)-4(1H)-quinolone [You 2009]; 1-ethyl-3-(6-nitrobenzothiazol-2-yl)-6-fluoro-7-(piperazin-1-yl)-1,8-naphthyridine-4(1H)-one [You 2009]; 1-ethyl-3-(6-nitrobenzothiazol-2-yl)-6-fluoro-7-(piperazin-1-yl)-4(1H)-quinolone [You 2009]; 1-ethyl-3-(6-nitrobenzoxazol-2-yl)-6,8-difluoro-7-(3-methylpiperazin-1-yl)-4(1H)-quinolone (interacts with DNA-Top I complex and induces cancer cell apoptosis to produce antitumor effects, in vivo inhibition of anchorage-dependent colony formation) [You 2009]; 1-ethyl-3-(6-nitrobenzoxazol-2-yl)-6-fluoro-7-(4-methylpiperazin-1-yl)-4(1H)-quinolone [You 2009]; 1-ethyl-3-(6-nitrobenzoxazol-2-yl)-6-fluoro-7-(piperazin-1-yl)-1,8-naphthyridine-4(1H)-one [You 2009]; 1-ethyl-3-(6-nitrobenzoxazol-2-yl)-6-fluoro-7-chloro-4(1H)-quinolone [You 2009]; 1-ethyl-3-(benzothiazol-2-yl)-6,8-difluoro-7-(3-methylpiperazin-1-yl)-4(1H)-quinolone [You 2009]; 1-ethyl-3-(benzothiazol-2-yl)-6-fluoro-7-(4-methylpiperazin-1-yl)-4(1H)-quinolone [You 2009]; 1-ethyl-3-(benzothiazol-2-yl)-6-fluoro-7-(piperazin-1-yl)-1,8-naphthyridine-4(1H)-one [You 2009]; 1-ethyl-3-(benzothiazol-2-yl)-6-fluoro-7-(piperazin-1-yl)-4(1H)-quinolone [You 2009]; 1-ethyl-6,8-difluoro-7-(3-methylpiperazin-1-yl)-3-(6-nitro-1,3-benzoxazol-2-yl)quinolin-4(1H)-one (interacts with DNA-Top I complex and induces cancer cell apoptosis to produce antitumor effects) [You 2009]; 3-(1,3-benzoxazol-2-yl)-1-ethyl-6-fluoro-7-(4-methylpiperazin-1-yl)quinolin-4(1H)-one [You 2009]
Inhibitors (-) in Homo sapiens: 3-(1,3-benzoxazol-2-yl)-1-ethyl-6-fluoro-7-(piperazin-1-yl)-1,8-naphthyridin-4(1H)-one [You 2009]; 3-(1,3-benzoxazol-2-yl)-7-chloro-1-ethyl-6,8-difluoroquinolin-4(1H)-one [You 2009]; 3-(1,3-benzoxazol-2-yl)-7-chloro-1-ethyl-6-fluoroquinolin-4(1H)-one [You 2009]; 3-(1H-benzimidazol-2-yl)-1-ethyl-6,8-difluoro-7-(3-methylpiperazin-1-yl)quinolin-4(1H)-one [You 2009]; 3-(1H-benzimidazol-2-yl)-1-ethyl-6-fluoro-7-(4-methylpiperazin-1-yl)quinolin-4(1H)-one [You 2009]; 3-(1H-benzimidazol-2-yl)-1-ethyl-6-fluoro-7-(piperazin-1-yl)-1,8-naphthyridin-4(1H)-one [You 2009]; 3-(1H-benzimidazol-2-yl)-1-ethyl-6-fluoro-7-(piperazin-1-yl)quinolin-4(1H)-one [You 2009]; inhibitor design and synthesis, anti-proliferative activity study in human cancer cell lines, effect of quinolone and naphthyridine derivatives on Top I activity, overview [You 2009]; 2,3-dimethoxy-8,9-methylenedioxy-10-(1H-imidazol-yl)methyl-11H-indeno[1,2-c]isoquinoline [Song 2010]; 2,3-dimethoxy-8,9-methylenedioxy-10-(4-methylpiperazin-1-yl)-methyl-11H-indeno[1,2-c]isoquinoline [Song 2010]; 2,3-dimethoxy-8,9-methylenedioxy-10-(4-morpholino)methyl-11H-indeno[1,2-c]isoquinoline [Song 2010]; 2,3-dimethoxy-8,9-methylenedioxy-10-(dimethylamino)methyl-11H-indeno[1,2-c]isoquinoline (influence of protonation state on Top1 inhibition) [Song 2010]; 2,3-dimethoxy-8,9-methylenedioxy-10-(N,N',N'-trimethylethylenediamino)methyl-11H-indeno[1,2-c]isoquinoline [Song 2010]; 2,3-dimethoxy-8,9-methylenedioxy-10-(pyrrolidin-1-yl)methyl-11H-indeno[1,2-c]isoquinoline (influence of protonation state on Top1 inhibition) [Song 2010]; 2,3-dimethoxy-8,9-methylenedioxy-10-methyl-11H-indeno[1,2-c]-isoquinoline [Song 2010]; indenoisoquinoline (NSC314622) [Song 2010]; cytotoxicities in cancer cells and topoisomerase I inhibitory activities of norindenoisoquinoline derivatives, molecular modeling, overview; inhibitor binding in the topoisomerase I-DNA covalent complex, molecular docking and quantum chemical calculations, overview [Song 2010]; norindenoisoquinoline [Song 2010]; (S)-camptothecin [Chan 2009, Kurtzberg 2011]; evodiamine (EVO, an alkaloidal compound isolated from Evodia rutaecarpa, is able to inhibit supercoiled plasmid DNA relaxation catalyzed by TopI by stabilizing topoisomerase I-DNA cleavable complex) [Chan 2009]; evodiamine is slightly less cytotoxic than campothecin against breast MCF-7 carcinoma cells [Chan 2009]; cisplatin (presence of DNA adducts of bifunctional antitumor cisplatin or monodentate [PtCl(dien)]Cl in the substrate DNA inhibits eukaryotic top1 action, the adducts of cisplatin being more effective) [Malina 2009]
Inhibitors (-) in Homo sapiens: monodentate [PtCl(diethylenetriamine)]Cl (presence of DNA adducts of bifunctional antitumor cisplatin or monodentate [PtCl(dien)]Cl in the substrate DNA inhibits eukaryotic top1 action, the adducts of cisplatin being more effective. Inhibition is markedly enhanced by camptothecin. Sequence preference of Pt-DNA adducts in the 161-bp substrate DNA fragment. Inhibition mechanism and interaction analysis, overview) [Malina 2009]; a multiple metallation of the short nucleotide sequences on the scissile strand, immediately downstream of the cleavage site impedes the cleavage by top1 [Malina 2009]; (5Z,7E,9E,14Z,17Z)-icosa-5,7,9,14,17-pentaenoic acid [Capranico 2010]; 2'-(4-ethoxyphenyl)-6-(4-methylpiperazin-1-yl)-1H,3'H,2,5'-bisbenzimidazole (Hoechst 33342) [Capranico 2010]; 4-[5-(4-methyl-1-piperazinyl)-1H,1H'-2,5'-bibenzimidazol-2'-yl]phenol (Hoechst 33258) [Capranico 2010]; 9-aminoacridine (acts as Top1 poison) [Capranico 2010]; batracylin [Capranico 2010]; beta-lapachone [Capranico 2010]; bulgarein (stabilize inactive Top1cc) [Capranico 2010]; calothrixins (weak inhibitors of Top1) [Capranico 2010]; camptothecin (a selective inhibitor of DNA topoisomerase I. Camptothecin activates the transcription of low-abundance antisense RNAs at the HIF-1alpha gene locus in human cancer cells in a topoisomerase I-dependent manner, likely due to sustained drug interference with transcription regulation mechanisms leading to a more open chromatin conformation and de-repression/activation of antisense transcription. Top1cc is then a specific DNA damage induced by the drug, damage and repair mechanisms, detailed overview) [Capranico 2010]; coralyne (potent and selective Top1 inhibitor) [Capranico 2010]; diospyrin (promotes protein conformational changes that can affect the kinase activity of Top1 altering SR protein phosphorylation and alternative splicing) [Capranico 2010]; erybraedin C (binds irreversibly to the enzyme alone, probably in proximity of the active site, without abolishing enzyme binding to the DNA) [Capranico 2010]; fagaronine [Capranico 2010]; indotecan [Capranico 2010, Gokduman 2016]; irinotecan (a prodrug and it is activated by hydrolysis to the biologically active metabolite SN-38) [Capranico 2010]; lamellarin D (stabilize inactive Top1cc) [Capranico 2010]; the benz[a]acridine analogues, noncharged bioisosteres of protoberberine alkaloids, are also Top1 inhibitors [Capranico 2010]; nitidine [Capranico 2010]; plukenetione A (can inhibit the unwinding activity of Top1) [Capranico 2010]
Inhibitors (-) in Homo sapiens: saintopin [Capranico 2010]; tafluposide [Capranico 2010]; thaspine [Capranico 2010]; 3,3'-(4-phenylpyridine-2,6-diyl)diphenol (67.2% inhibition at 0.1 mM) [Karki 2010]; 3-(2,6-diphenylpyridin-4-yl)phenol (11.5% inhibition at 0.1 mM) [Karki 2010]; 3-(4,6-diphenylpyridin-2-yl)phenol (12.9% inhibition at 0.1 mM) [Karki 2010]; 3-(4-phenyl-2,4'-bipyridin-6-yl)phenol (70.4% inhibition at 0.1 mM) [Karki 2010]; 3-(6-phenyl-2,2'-bipyridin-4-yl)phenol (10.8% inhibition at 0.1 mM) [Karki 2010]; 3-(6-phenyl-2,3'-bipyridin-4-yl)phenol (8.8% inhibition at 0.1 mM) [Karki 2010]; 3-(6-phenyl-2,4'-bipyridin-4-yl)phenol (60.8% inhibition at 0.1 mM) [Karki 2010]; 3-[2-(furan-2-yl)-6-phenylpyridin-4-yl]phenol (48.8% inhibition at 0.1 mM) [Karki 2010]; 3-[2-phenyl-6-(thiophen-2-yl)pyridin-4-yl]phenol (9.1% inhibition at 0.1 mM) [Karki 2010]; 3-[2-phenyl-6-(thiophen-3-yl)pyridin-4-yl]phenol (6.9% inhibition at 0.1 mM) [Karki 2010]; 3-[4-phenyl-6-(thiophen-2-yl)pyridin-2-yl]phenol (51.2% inhibition at 0.1 mM) [Karki 2010]; 3-[4-phenyl-6-(thiophen-3-yl)pyridin-2-yl]phenol (75.8% inhibition at 0.1 mM) [Karki 2010]; 3-[6-(furan-2-yl)-4-phenylpyridin-2-yl]phenol (10.2% inhibition at 0.1 mM) [Karki 2010]; 4-(4,6-diphenylpyridin-2-yl)phenol (52.9% inhibition at 0.1 mM) [Karki 2010]; 4-(4-phenyl-2,3'-bipyridin-6-yl)phenol (44% inhibition at 0.1 mM) [Karki 2010]; 4-(6-phenyl-2,4'-bipyridin-4-yl)phenol (57.5% inhibition at 0.1 mM) [Karki 2010]; 4-[2-(furan-2-yl)-6-phenylpyridin-4-yl]phenol (5.0% inhibition at 0.1 mM) [Karki 2010]; 4-[4-phenyl-6-(thiophen-2-yl)pyridin-2-yl]phenol (4.9% inhibition at 0.1 mM) [Karki 2010]; 4-[4-phenyl-6-(thiophen-3-yl)pyridin-2-yl]phenol (20.4% inhibition at 0.1 mM) [Karki 2010]; 4-[6-(furan-2-yl)-4-phenylpyridin-2-yl]phenol (18.6% inhibition at 0.1 mM) [Karki 2010]; inhibitory activity, cytotoxicity, and structure-activity relationship study of hydroxylated 2,4-diphenyl-6-aryl pyridines, overview. Hydroxyl substitution at 3- or 3'-position of phenyl ring on 2,4-diphenyl-6-aryl pyridines might be required in order to show significant topo inhibitory activity. No inhibition by 15, 35, and 31 [Karki 2010]; 11-hexyl-5-(4-methylpiperazin-1-yl)-11H-indeno[1,2-c]isoquinolin-11-ol [Khadka 2011]; 11-methyl-5-(4-methylpiperazin-1-yl)-11H-indeno[1,2-c]isoquinolin-11-ol [Khadka 2011]; 2,3-dimethoxy-6-methyl-5H-[1,3]dioxolo[5,6]indeno[1,2-c]isoquinoline-5,12(6H)-dione (i.e. NSC 314622) [Khadka 2011]; 3-arylisoquinoline [Khadka 2011]; 5-(4-ethylpiperazin-1-yl)-11H-indeno[1,2-c]isoquinolin-11-ol [Khadka 2011]
Inhibitors (-) in Homo sapiens: 5-(4-ethylpiperazin-1-yl)-11H-indeno[1,2-c]isoquinolin-11-one [Khadka 2011]; 5-(4-ethylpiperazin-1-yl)-11H-indeno[1,2-c]isoquinoline [Khadka 2011]; 5-(4-methyl-1,4-diazepan-1-yl)-11H-indeno[1,2-c]isoquinolin-11-one [Khadka 2011]; 5-(4-methyl-1,4-diazepan-1-yl)-11H-indeno[1,2-c]isoquinoline [Khadka 2011]; 5-(4-methylpiperazin-1-yl)-11H-indeno[1,2-c]isoquinolin-11-ol [Khadka 2011]; 5-(4-methylpiperazin-1-yl)-11H-indeno[1,2-c]isoquinolin-11-one [Khadka 2011]; 5-(4-methylpiperazin-1-yl)-11H-indeno[1,2-c]isoquinoline [Khadka 2011]; 5-(butylamino)-11H-indeno[1,2-c]isoquinolin-11-one [Khadka 2011]; 5-(morpholin-4-yl)-11H-indeno[1,2-c]isoquinolin-11-ol [Khadka 2011]; 5-(morpholin-4-yl)-11H-indeno[1,2-c]isoquinolin-11-one [Khadka 2011]; 5-(morpholin-4-yl)-11H-indeno[1,2-c]isoquinolin-11-yl acetate [Khadka 2011]; 5-(morpholin-4-yl)-11H-indeno[1,2-c]isoquinoline [Khadka 2011]; 5-(piperazin-1-yl)-11H-indeno[1,2-c]isoquinolin-11-one [Khadka 2011]; indeno[1,2-c]isoquinolinone [Khadka 2011]; various 5-amino group-substituted indeno[1,2-c]isoquinolines display potent topoisomerase I inhibitory activity as well as cytotoxicities against five different human tumor cell lines. Molecular modelling and docking using protein structure PDB ID 1SC7 [Khadka 2011]; N-butyl-11H-indeno[1,2-c]isoquinolin-5-amine [Khadka 2011]; (2S,3R,4S,6R)-4-amino-2-methyl-6-((3-(2-phenyl-1-tosyl-1H-indol-3-yl)prop-2-yn-1-yl)oxy)tetrahydro-2H-pyran-3-ol (92.8% inhibition at 0.1 mM) [Shi 2011]; (2S,3R,4S,6R)-4-amino-2-methyl-6-((3-(2-phenylbenzofuran-3-yl)prop-2-yn-1-yl)oxy)tetrahydro-2H-pyran-3-ol (25.5% inhibition at 0.1 mM) [Shi 2011]; (2S,3R,4S,6R)-4-amino-2-methyl-6-((3-(2-phenylbenzo[b]thiophen-3-yl)prop-2-yn-1-yl)oxy)tetrahydro-2H-pyran-3-ol (32.2% inhibition at 0.1 mM) [Shi 2011]; (2S,3R,4S,6R)-4-amino-2-methyl-6-(3-(2-phenyl-1H-indol-3-yl)prop-2-ynyloxy)tetrahydro-2H-pyran-3-ol (20.2% inhibition at 0.1 mM; 8.2% inhibition at 0.1 mM) [Shi 2011]; (2S,3S,6R)-2-methyl-6-(3-(2-phenyl-1-tosyl-1H-indol-3-yl)prop-2-ynyloxy)tetrahydro-2H-pyran-3-amine (43.2% inhibition at 0.1 mM) [Shi 2011]; (2S,3S,6R)-2-methyl-6-(3-(2-phenyl-1H-indol-3-yl)prop-2-ynyloxy)tetrahydro-2H-pyran-3-amine (4.0% inhibition at 0.1 mM) [Shi 2011]; (2S,3S,6R)-2-methyl-6-(3-(2-phenylbenzo[b]thiophen-3-yl)prop-2-ynyloxy)tetrahydro-2H-pyran-3-amine (7.9% inhibition at 0.1 mM) [Shi 2011]; 3-(2-phenyl-1-benzofuran-3-yl)prop-2-yn-1-yl 3-amino-2,3,6-trideoxy-b-D-arabino-hexopyranoside (77.8% inhibition at 0.1 mM) [Shi 2011]
Inhibitors (-) in Homo sapiens: 3-(2-phenyl-1-benzothiophen-3-yl)prop-2-yn-1-yl 3-amino-2,3,6-trideoxy-b-D-arabino-hexopyranoside (36.9% inhibition at 0.1 mM) [Shi 2011]; 3-(2-phenyl-1H-indol-3-yl)prop-2-yn-1-yl 3-amino-2,3,6-trideoxy-b-D-arabino-hexopyranoside (8.8% inhibition at 0.1 mM) [Shi 2011]; 3-[1-[(4-methylphenyl)sulfonyl]-2-phenyl-1H-indol-3-yl]prop-2-yn-1-yl 3-amino-2,3,6-trideoxy-b-D-arabino-hexopyranoside (80.1% inhibition at 0.1 mM) [Shi 2011]; topoisomerase I inhibition of glycosylated 2-phenyl-indoles, 2-phenyl-benzo[b]thiophenes and 2-phenyl-benzo[b]furans, overview. Analysis of cytotoxocity against three human non-tumor cell lines analyzed by the MTS (3-(4,5-dimethylthiazol-2-yl)-5-(3-carboxymethoxyphenyl)-2-(4-sulfophenyl)-2H-tetrazolium) cell viability assay [Shi 2011]; 8,9-dimethoxy-5-(2-N,N-dimethylaminoethyl)-2,3-methylenedioxy-5H-dibenzo[c,h][1,6]naphthyridin-6-one (i.e. ARC-111) [Kurtzberg 2011]; 8,9-dimethoxy-5-(2-N-methylaminoethyl)-2,3-methylenedioxy-5H-dibenzo[c,h][1,6]naphthyridin-6-one (i.e. Genz-644282) [Kurtzberg 2011]; topoisomerase I inhibitors act as anticancer drugs, overview. Bone marrow colony-forming unit, CFU, granulocyte macrophage CFU, and tumor cell CFU activity of topoisomerase I inhibitors, overview. CFU are bipotent hemopoietic stem cells. Human bone marrow colony-forming unit is more sensitive to the Top1 inhibitors than is mouse bone marrow colony-forming unit [Kurtzberg 2011]; SN-38 [Kurtzberg 2011, Jensen 2016, Gokduman 2016]; 1-hydroxy-3-(oxiran-2-ylmethoxy)-9H-xanthen-9-one [Jun 2011]; 1-hydroxy-3-[2-hydroxy-3-[(2-hydroxyethyl)amino]propoxy]-9H-xanthen-9-one (1.1% inhibition at 0.02 mM) [Jun 2011]; 1-hydroxy-3-[2-hydroxy-3-[(3-hydroxypropyl)amino]propoxy]-9H-xanthen-9-one (3.5% inhibition at 0.02 mM) [Jun 2011]; molecular docking study, overview. No inhibition by 3-[3-[bis(2-hydroxyethyl)amino]-2-hydroxypropoxy]-1-hydroxy-9H-xanthen-9-one, 1-hydroxy-3-[2-hydroxy-3-[(3-hydroxypropyl)sulfanyl]propoxy]-9H-xanthen-9-one, 1-hydroxy-3-[2-hydroxy-3-[(2-hydroxyethyl)sulfanyl]propoxy]-9H-xanthen-9-one, 1-hydroxy-3-[2-hydroxy-3-(propylamino)propoxy]-9H-xanthen-9-one, 1-hydroxy-3-[2-hydroxy-3-(2-hydroxyethoxy)propoxy]-9H-xanthen-9-one, and 3-[3-[(2-chloroethyl)sulfanyl]-2-hydroxypropoxy]-1-hydroxy-9H-xanthen-9-one [Jun 2011]; novobiocin (inhibits the ATPase activity) [Jun 2011]; 2,4-di(furan-2-yl)-5H-chromeno[4,3-b]pyridine (46.4% inhibition at 0.1 mM#) [Thapa 2011]; 2,4-di(pyridin-2-yl)-5H-chromeno[4,3-b]pyridine [Thapa 2011]
Inhibitors (-) in Homo sapiens: 2,4-di(thiophen-2-yl)-5H-chromeno[4,3-b]pyridine [Thapa 2011]; 2,4-di(thiophen-3-yl)-5H-chromeno[4,3-b]pyridine [Thapa 2011]; 2,4-diphenyl-5H-chromeno[4,3-b]pyridine [Thapa 2011]; 2-(furan-2-yl)-4-(pyridin-2-yl)-5H-chromeno[4,3-b]pyridine (11.5% inhibition at 0.1 mM) [Thapa 2011]; 2-(furan-2-yl)-4-(pyridin-3-yl)-5H-chromeno[4,3-b]pyridine (41.6% inhibition at 0.1 mM) [Thapa 2011]; 2-(furan-2-yl)-4-(thiophen-2-yl)-5H-chromeno[4,3-b]pyridine [Thapa 2011]; 2-(furan-2-yl)-4-phenyl-5H-chromeno[4,3-b]pyridine (4.9% inhibition at 0.1 mM) [Thapa 2011]; 2-(pyridin-2-yl)-4-(pyridin-3-yl)-5H-chromeno[4,3-b]pyridine (2.6% inhibition at 0.1 mM) [Thapa 2011]; 2-(pyridin-2-yl)-4-(thiophen-2-yl)-5H-chromeno[4,3-b]pyridine (48.2% inhibition at 0.1 mM) [Thapa 2011]; 2-phenyl-4-(pyridin-2-yl)-5H-chromeno[4,3-b]pyridine [Thapa 2011]; 2-phenyl-4-(pyridin-3-yl)-5H-chromeno[4,3-b]pyridine [Thapa 2011]; 2-phenyl-4-(thiophen-2-yl)-5H-chromeno[4,3-b]pyridine [Thapa 2011]; 2-phenyl-4-(thiophen-3-yl)-5H-chromeno[4,3-b]pyridine (3.6% inhibition at 0.1 mM) [Thapa 2011]; 4-(furan-2-yl)-2-(pyridin-2-yl)-5H-chromeno[4,3-b]pyridine (4.4% inhibition at 0.1 mM) [Thapa 2011]; 4-(furan-2-yl)-2-(thiophen-2-yl)-5H-chromeno [4,3-b]pyridine (9.2% inhibition at 0.1 mM) [Thapa 2011]; 4-(furan-2-yl)-2-(thiophen-2-yl)-5H-chromeno[4,3-b]pyridine [Thapa 2011]; 4-(furan-2-yl)-2-phenyl-5H-chromeno[4,3-b]pyridine [Thapa 2011]; 4-(furan-3-yl)-2-(thiophen-2-yl)-5H-chromeno[4,3-b]pyridine [Thapa 2011]; 4-(furan-3-yl)-2-phenyl-5H-chromeno[4,3-b]pyridine [Thapa 2011]; 4-(pyridin-2-yl)-2-(thiophen-2-yl)-5H-chromeno[4,3-b]pyridine [Thapa 2011]; 4-(pyridin-2-yl)-2-(thiophen-3-yl)-5H-chromeno[4,3-b]pyridine (3.3% inhibition at 0.1 mM) [Thapa 2011]; 4-phenyl-2-(pyridin-2-yl)-5H-chromeno[4,3-b]pyridine (3.1% inhibition at 0.1 mM) [Thapa 2011]; 4-phenyl-2-(thiophen-2-yl)-5H-chromeno[4,3-b]pyridine (5.5% inhibition at 0.1 mM) [Thapa 2011]; synthesis of 2,4-diaryl chromenopyridines and evaluation of their topoisomerase II inhibitory activity, cytotoxicity, and structure-activity relationship, overview. 2-Furyl or 2-thienyl at 2- or 4-position of central pyridine is crucial in displaying topo I or II inhibitory activity and cytotoxicity. No inhibition by 18, 19,20, 21, 22, 23, 25, 29, 32, 33, and 35 [Thapa 2011]; 1,5-dideoxy-1-(5,11-dioxo-5,11-dihydro-6H-indeno[1,2-c]isoquinolin-6-yl)-D-xylo-hexitol [Peterson 2011]; 1-deoxy-1-(3-nitro-5,11-dioxo-5,11-dihydro-6H-indeno[1,2-c]isoquinolin-6-yl)-D-glucitol [Peterson 2011]

References:
[Cinelli 2008] Cinelli, M.A.; Morrell, A.; Dexheimer, T.S.; Scher, E.S.; Pommier, Y.; Cushman, M. Design, synthesis, and biological evaluation of 14-substituted aromathecins as topoisomerase I inhibitors (2008), J. Med. Chem., 51, 4609-4619.
[Lebedeva 2009] Lebedeva, N.A.; Rechkunova, N.I.; Agama, K.; Pommier, Y.; Lavrik, O.I. Interaction of DNA topoisomerase 1 with DNA intermediates and proteins of base excision repair (2009), Biochemistry (Moscow), 74, 1278-1284.
[Lee 2009] Lee, S.H.; Van, H.T.; Yang, S.H.; Lee, K.T.; Kwon, Y.; Cho, W.J. Molecular design, synthesis and docking study of benz[b]oxepines and 12-oxobenzo[c]phenanthridinones as topoisomerase 1 inhibitors (2009), Bioorg. Med. Chem. Lett., 19, 2444-2447.
[Galvez-Peralta 2009] Galvez-Peralta, M.; Hackbarth, J.S.; Flatten, K.S.; Kaufmann, S.H.; Hiasa, H.; Xing, C.; Ferguson, D.M. On the role of topoisomerase I in mediating the cytotoxicity of 9-aminoacridine-based anticancer agents (2009), Bioorg. Med. Chem. Lett., 19, 4459-4462.
[Chua 2009] Chua, S.; Quek, N.; Li, M.; Ng, M.; Yuan, W.; Chua, M.; Guo, J.; Koh, L.; Ye, R.; Li, T. Nick-containing oligonucleotides as human topoisomerase I inhibitors (2009), Bioorg. Med. Chem. Lett., 19, 618-623.
[Cho 2009] Cho, H.J.; Jung, M.J.; Kwon, Y.; Na, Y. Oxiranylmethyloxy or thiiranylmethyloxy-azaxanthones and -acridone analogues as potential topoisomerase I inhibitors (2009), Bioorg. Med. Chem. Lett., 19, 6766-6769.
[Wang 2010a] Wang, P.; Ownby, S.; Zhang, Z.; Yuan, W.; Li, S. Cytotoxicity and inhibition of DNA topoisomerase I of polyhydroxylated triterpenoids and triterpenoid glycosides (2010), Bioorg. Med. Chem. Lett., 20, 2790-2796.
[Cinelli 2009] Cinelli, M.A.; Cordero, B.; Dexheimer, T.S.; Pommier, Y.; Cushman, M. Synthesis and biological evaluation of 14-(aminoalkyl-aminomethyl)aromathecins as topoisomerase I inhibitors: investigating the hypothesis of shared structure-activity relationships (2009), Bioorg. Med. Chem., 17, 7145-7155.
[Thapa 2010] Thapa, P.; Karki, R.; Thapa, U.; Jahng, Y.; Jung, M.J.; Nam, J.M.; Na, Y.; Kwon, Y.; Lee, E.S. 2-Thienyl-4-furyl-6-aryl pyridine derivatives: synthesis, topoisomerase I and II inhibitory activity, cytotoxicity, and structure-activity relationship study (2010), Bioorg. Med. Chem., 18, 377-386.
[Shuai 2009] Shuai, L.; Wang, S.; Zhang, L.; Fu, B.; Zhou, X. Cationic porphyrins and analogues as new DNA topoisomerase I and II inhibitors (2009), Chem. Biodivers., 6, 827-837.
[You 2009] You, Q.D.; Li, Z.Y.; Huang, C.H.; Yang, Q.; Wang, X.J.; Guo, Q.L.; Chen, X.G.; He, X.G.; Li, T.K.; Chern, J.W. Discovery of a novel series of quinolone and naphthyridine derivatives as potential topoisomerase I inhibitors by scaffold modification (2009), J. Med. Chem., 52, 5649-5661.
[Song 2010] Song, Y.; Shao, Z.; Dexheimer, T.S.; Scher, E.S.; Pommier, Y.; Cushman, M. Structure-based design, synthesis, and biological studies of new anticancer norindenoisoquinoline topoisomerase I inhibitors (2010), J. Med. Chem., 53, 1979-1989.
[Chan 2009] Chan, A.; Chang, W.; Chen, L.; Lee, C.; Chen, C.; Lin, C.; Hwang, J. Evodiamine stabilizes topoisomerase I-DNA cleavable complex to inhibit topoisomerase I activity (2009), Molecules, 14, 1342-1352.
[Malina 2009] Malina, J.; Vrana, O.; Brabec, V. Mechanistic studies of the modulation of cleavage activity of topoisomerase I by DNA adducts of mono- and bi-functional PtII complexes (2009), Nucleic Acids Res., 37, 5432-5442.
[Capranico 2010] Capranico, G.; Marinello, J.; Baranello, L. Dissecting the transcriptional functions of human DNA topoisomerase I by selective inhibitors: implications for physiological and therapeutic modulation of enzyme activity (2010), Biochim. Biophys. Acta, 1806, 240-250.
[Karki 2010] Karki, R.; Thapa, P.; Kang, M.J.; Jeong, T.C.; Nam, J.M.; Kim, H.L.; Na, Y.; Cho, W.J.; Kwon, Y.; Lee, E.S. Synthesis, topoisomerase I and II inhibitory activity, cytotoxicity, and structure-activity relationship study of hydroxylated 2,4-diphenyl-6-aryl pyridines (2010), Bioorg. Med. Chem., 18, 3066-3077.
[Khadka 2011] Khadka, D.B.; Le, Q.M.; Yang, S.H.; Van, H.T.; Le, T.N.; Cho, S.H.; Kwon, Y.; Lee, K.T.; Lee, E.S.; Cho, W.J. Design, synthesis and docking study of 5-amino substituted indeno[1,2-c]isoquinolines as novel topoisomerase I inhibitors (2011), Bioorg. Med. Chem., 19, 1924-1929.
[Shi 2011] Shi, W.; Marcus, S.L.; Lowary, T.L. Cytotoxicity and topoisomerase I/II inhibition of glycosylated 2-phenyl-indoles, 2-phenyl-benzo[b]thiophenes and 2-phenyl-benzo[b]furans (2011), Bioorg. Med. Chem., 19, 603-612.
[Kurtzberg 2011] Kurtzberg, L.S.; Roth, S.; Krumbholz, R.; Crawford, J.; Bormann, C.; Dunham, S.; Yao, M.; Rouleau, C.; Bagley, R.G.; Yu, X.J.; Wang, F.; Schmid, S.M.; Lavoie, E.J.; Teicher, B.A. Genz-644282, a novel non-camptothecin topoisomerase I inhibitor for cancer treatment (2011), Clin. Cancer Res., 17, 2777-2787.
[Jun 2011] Jun, K.Y.; Lee, E.Y.; Jung, M.J.; Lee, O.H.; Lee, E.S.; Park Choo, H.Y.; Na, Y.; Kwon, Y. Synthesis, biological evaluation, and molecular docking study of 3-(3-heteroatom substituted-2-hydroxy-1-propyloxy) xanthone analogues as novel topoisomerase IIalpha catalytic inhibitor (2011), Eur. J. Med. Chem., 46, 1964-1971.
[Thapa 2011] Thapa, U.; Thapa, P.; Karki, R.; Yun, M.; Choi, J.H.; Jahng, Y.; Lee, E.; Jeon, K.H.; Na, Y.; Ha, E.M.; Cho, W.J.; Kwon, Y.; Lee, E.S. Synthesis of 2,4-diaryl chromenopyridines and evaluation of their topoisomerase I and II inhibitory activity, cytotoxicity, and structure-activity relationship (2011), Eur. J. Med. Chem., 46, 3201-3209.
[Peterson 2011] Peterson, K.E.; Cinelli, M.A.; Morrell, A.E.; Mehta, A.; Dexheimer, T.S.; Agama, K.; Antony, S.; Pommier, Y.; Cushman, M. Alcohol-, diol-, and carbohydrate-substituted indenoisoquinolines as topoisomerase I inhibitors: investigating the relationships involving stereochemistry, hydrogen bonding, and biological activity (2011), J. Med. Chem., 54, 4937-4953.
[Conda-Sheridan 2013] Conda-Sheridan, M.; Reddy, P.V.; Morrell, A.; Cobb, B.T.; Marchand, C.; Agama, K.; Chergui, A.; Renaud, A.; Stephen, A.G.; Bindu, L.K.; Pommier, Y.; Cushman, M. Synthesis and biological evaluation of indenoisoquinolines that inhibit both tyrosyl-DNA phosphodiesterase I (Tdp1) and topoisomerase I (Top1) (2013), J. Med. Chem., 56, 182-200.
[Jensen 2016] Jensen, N.F.; Agama, K.; Roy, A.; Smith, D.H.; Pfister, T.D.; R?mer, M.U.; Zhang, H.L.; Doroshow, J.H.; Knudsen, B.R.; Stenvang, J.; Bruenner, N.; Pommier, Y. Characterization of DNA topoisomerase I in three SN-38 resistant human colon cancer cell lines reveals a new pair of resistance-associated mutations (2016), J. Exp. Clin. Cancer Res., 35, 56 .
[Gokduman 2016] Gokduman, K. Strategies targeting DNA topoisomerase I in cancer chemotherapy camptothecins, nanocarriers for camptothecins, organic non-camptothecin compounds and metal complexes (2016), Curr. Drug Targets, 17, 1928-1939 .